Pathway figure: Epistatic model of lifespan regulation by VHL-1, RHY-1, and EGL-9
Paper: Hypoxic response regulators RHY-1 and EGL-9/PHD promote longevity through a VHL-1-independent transcriptional response. Joseph C.P. Kruempel, et al. GeroScience. 2020 Dec;42(6):1621-1633. PMC7732922, F5

Caption: Epistatic model of lifespan regulation by VHL-1, RHY-1, and EGL-9. RHY-1 and EGL-9 act in the same pathway to inhibit HIF-1 activity through both VHL-1-dependent and VHL-1-independent mechanisms. When HIF-1 is stabilized through loss of VHL-1, expression of RHY-1 and EGL-9 is increased, driving reductions in expression of longevity reducing target genes including NLP-31, LYS-7, LYS-10, and LIPS-10 through a HIF-dependent and VHL-1-independent mechanism. Inhibition of EGL-9 activity causes upregulation of genes including NLP-31, LYS-7, LYS-10, and LIPS-10, inhibiting longevity
